Kinase: Brsk1 (BR serine/threonine kinase 1)
Species: Rattus norvegicus
Database: PhosphoSitePlus kinase-substrate dataset
Notation: residue and position, then seven residues on each side, with modifiable residues in lower case

Substrates (2):
- Erc2 (ELKS/RAB6-interacting/CAST family member 2): S45 GGTGKTLsMENIQSL (in vivo, mouse kinase); S45 GGTGKTLsMENIQSL (in vitro, human kinase)
- Mapt (microtubule-associated protein tau): S573 NVRSKIGsTENLKHQ in Tubulin-binding (in vitro, human kinase)
